A compound

## Properties
  Formula: C15H22O3
  Exact mass: 250.1569
  Mol weight: 250.33

## Reactions
  Abscisic aldehyde <=> this compound (R06958)
  this compound <=> Abscisate (R06959)

## Pathways
  Carotenoid biosynthesis (map00906)

## Classification
  Lipids > PR  Prenol lipids > PR01 Isoprenoids > PR0103 C15 isoprenoids (sesquiterpenes) > PR010305 Cyclofarnesane sesquiterpenoids

The compound described above: Abscisic alcohol
KEGG compound C13456

## Cross-references
  PubChem: 586196
  ChEBI: 22145
  NIKKAJI: J886.508F
